References for The Channel-forming Bacillus anthracis Protective Antigen (BAPA) Family (TC 1.C.42)
============================================================

Barth, H., D. Blöcker, J. Behlke, W. Bergsma-Schutter, A. Brisson, R. Benz, and K. Aktories. (2000). Cellular uptake of Clostridium botulinum C2 toxin requires oligomerization and acidification. J. Biol. Chem. 275: 18704-18711.
Basilio, D., L.D. Jennings-Antipov, K.S. Jakes, and A. Finkelstein. (2011). Trapping a translocating protein within the anthrax toxin channel: implications for the secondary structure of permeating proteins. J Gen Physiol 137: 343-356.
Bhatnagar, R. and S. Batra. (2001). Anthrax toxin. Crit. Rev. Microbiol. 27: 167-200.
Blöcker, D., C. Bachmeyer, R. Benz, K. Aktories, and H. Barth. (2003). Channel formation by the binding component of Clostridium botulinum C2 toxin: glutamate 307 of C2II affects channel properties in vitro and pH-dependent C2I translocation in vivo. Biochemistry 42: 5368-5377.
Blanke, S.R. (2006). Portals and pathways: principles of bacterial toxin entry into host cells. Microbe 1: 26-31.
Bronnhuber A., Maier E., Riedl Z., Hajos G., Benz R. and Barth H. (2014). Inhibitions of the translocation pore of Clostridium botulinum C2 toxin by tailored azolopyridinium salts protects human cells from intoxication. Toxicology. 316:25-33.
Colby JM. and Krantz BA. (2015). Peptide Probes Reveal a Hydrophobic Steric Ratchet in the Anthrax Toxin Protective Antigen Translocase. J Mol Biol. 427(22):3598-606.
Förstner, P., F. Bayer, N. Kalu, S. Felsen, C. Förtsch, A. Aloufi, D.Y. Ng, T. Weil, E.M. Nestorovich, and H. Barth. (2014). Cationic PAMAM dendrimers as pore-blocking binary toxin inhibitors. Biomacromolecules 15: 2461-2474.
Gogol EP., Akkaladevi N., Szerszen L., Mukherjee S., Chollet-Hinton L., Katayama H., Pentelute BL., Collier RJ. and Fisher MT. (2013). Three dimensional structure of the anthrax toxin translocon-lethal factor complex by cryo-electron microscopy. Protein Sci. 22(5):586-94.
Janowiak, B.E., A. Fischer, and R.J. Collier. (2010). Effects of introducing a single charged residue into the phenylalanine clamp of multimeric anthrax protective antigen. J. Biol. Chem. 285: 8130-8137.
Jiang, J., B.L. Pentelute, R.J. Collier, and Z.H. Zhou. (2015). Atomic structure of anthrax protective antigen pore elucidates toxin translocation. Nature 521: 545-549.
Knapp, O., R. Benz, M. Gibert, J.C. Marvaud, and M.R. Popoff. (2002). Interaction of Clostridium perfringens iota-toxin with lipid bilayer membranes. Demonstration of channel formation by the activated binding component Ib and channel block by the enzyme component Ia. J. Biol. Chem. 277: 6143-6152.
Krantz, B.A., A. Finkelstein, and R.J. Collier. (2006). Protein translocation through the anthrax toxin transmembrane pore is driven by a proton gradient. J. Mol. Biol. 355: 968-979.
Krantz, B.A., R.A. Melnyk, S. Zhang, S.J. Juris, D.B. Lacy, Z. Wu, A. Finkelstein, and R.J. Collier. (2005). A phenylalanine clamp catalyzes protein translocation through the anthrax toxin pore. Science 309: 777-781.
Li, M., S. Chen, Y. Wang, S. Zhang, D. Song, R. Tian, J. Geng, and L. Wang. (2022). Label-free high-precise nanopore detection of endopeptidase activity of anthrax lethal factor regulated by diverse conditions. Biosens Bioelectron 219: 114800. [Epub: Ahead of Print]
Neumeyer, T., F. Tonello, F. Dal Molin, B. Schiffler, and R. Benz. (2006). Anthrax edema factor, voltage-dependent binding to the protective antigen ion channel and comparison to LF binding. J. Biol. Chem. 281: 32335-32343.
Petosa, C., R.J. Collier, K.R. Klimpel, S.H. Leppla, and R.C. Liddington. (1997). Crystal structure of anthrax toxin protective antigen. Nature 385: 833-838.
Puhar, A., and C. Montecucco. (2007). Where and how do anthrax toxins exit endosomes to intoxicate host cells? Trends Microbiol. 15: 477-482.
Santelli, E., L.A. Bankston, S.H. Leppla, and R.C. Liddington. (2004). Crystal structure of a complex between anthrax toxin and its host cell receptor. Nature 430: 905-908.
Sun, J., A.E. Lang, K. Aktories, and R.J. Collier. (2008). Phenylalanine-427 of anthrax protective antigen functions in both pore formation and protein translocation. Proc. Natl. Acad. Sci. USA 105: 4346-4351.
Thoren, K.L. and B.A. Krantz. (2011). The unfolding story of anthrax toxin translocation. Mol. Microbiol. 80: 588-595.
Yamini, G., N. Kalu, and E.M. Nestorovich. (2016). Impact of Dendrimer Terminal Group Chemistry on Blockage of the Anthrax Toxin Channel: A Single Molecule Study. Toxins (Basel) 8:.
Yannakopoulou, K., L. Jicsinszky, C. Aggelidou, N. Mourtzis, T.M. Robinson, A. Yohannes, E.M. Nestorovich, S.M. Bezrukov, and V.A. Karginov. (2011). Symmetry requirements for effective blocking of pore-forming toxins: comparative study with α-, β-, and γ-cyclodextrin derivatives. Antimicrob. Agents Chemother. 55: 3594-3597.
Zhang, S., A. Finkelstein, and R.J. Collier. (2004). Evidence that translocation of anthrax toxin''s lethal factor is initiated by entry of its N terminus into the protective antigen channel. Proc. Natl. Acad. Sci. USA 101: 16756-16761.